Reaction class: C1y-C8y:*-*:C1a+C1y+C2y-C1a+C8y+C8y; C1y-C8y:*-*:C1y+C2y+O1a-C8y+C8y+O1a
KEGG reaction class RC01747 (atom-type changes at the reaction centre, the different atoms and the matched atoms)

Substrate-product pairs
* Proansamycin X / 34a-Deoxy-rifamycin W

Reactions
* Proansamycin X <=> 34a-Deoxy-rifamycin W (R06599)

Pathways
* Biosynthesis of ansamycins (rn01051)
* Biosynthesis of secondary metabolites (rn01110)
